Organism: Arabidopsis thaliana
Source: PlantGSEA

Genes (21):
ADH1 AT1G22430 AT1G22440 AT1G32780 AT1G64710 AT1G65820 AT4G22110 AT5G42250 GSTF11 GSTF3 GSTF4 GSTF5 GSTF7 GSTF8 GSTF9 GSTU1 GSTU2 GSTU27 GSTU4 GSTU6 HOT5

Metabolism of xenobiotics by cytochrome P450

Gene list: KEGG_METABOLISM_OF_XENOBIOTICS_BY_CYTOCHROME_P450
NA
Authors: Liming Lai and Xijin Ge
Collection: KEGG
